HDAC6: pathway-derived functional interactions
Reactome functional interaction network. Organism: Homo sapiens.

HDAC6 is acted on by [activation] CHMP2A, CHMP2B, CHMP3, CHMP4A, CHMP4B, CHMP4C, CHMP6, CHMP7, MVB12A, MVB12B, TSG101, UBAP1, VPS28, VPS37A, VPS37B, VPS37C, VPS37D.
HDAC6 is functionally linked, without direction, to [same complex, shared input] ARL13B, CETN1, CFTR, DYNC1H1, DYNC1I1, DYNC1I2, DYNC1LI1, DYNC1LI2, DYNLL1, DYNLL2, HDAC11, HSP90AA1, HSP90AB1, HSPA8, IFT88, LAMP2, NR3C1, PARK7, PCNT, RPS27A, RUNX2, TUBA1B, TUBB2A, UBA52, UBB, UBC.
HDAC6 is functionally linked, without direction, to [same complex] HSF1, PTGES3, VCP.